limonene dehydrogenase
EC 1.17.99.8
Class: Oxidoreductases > Acting on CH or CH2 groups > With unknown physiological acceptors
Systematic name: limonene:acceptor oxidoreductase (7-hydroxylating)
Also called: ctmAB (gene names)

## Reaction
  (1) (S)-limonene + H2O + acceptor = (-)-perillyl alcohol + reduced acceptor
  (2) (R)-limonene + H2O + acceptor = (+)-perillyl alcohol + reduced acceptor

## Reactions in KEGG
  (S)-Limonene + H2O + Acceptor <=> (-)-Perillyl alcohol + Reduced acceptor (R12591)
  (R)-Limonene + H2O + Acceptor <=> (+)-Perillyl alcohol + Reduced acceptor (R12592)

## Substrates
  (S)-limonene; H2O; acceptor; (R)-limonene

## Products
  (-)-perillyl alcohol; reduced acceptor; (+)-perillyl alcohol

## Comment
  Contains FAD. The enzyme, characterized from the bacterium Castellaniella defragrans 65Phen, hydroxylates the R- and S-enantiomers at a similar rate. The in vivo electron acceptor may be a heterodimeric electron transfer flavoprotein (ETF).

## Orthologs
  limonene dehydrogenase (ctmAB, K24122)

## History
  EC 1.17.99.8 created 2020

## References
  Petasch J et al. The oxygen-independent metabolism of cyclic monoterpenes in Castellaniella defragrans 65Phen. BMC Microbiol 14:164 (2014) PMID:24952578
  Puentes-Cala E et al. Limonene dehydrogenase hydroxylates the allylic methyl group of cyclic monoterpenes in the anaerobic terpene degradation by Castellaniella defragrans. J Biol Chem 293:9520-9529 (2018) PMID:29716998
